Glutathione metabolism pathway in the cytoplasm and in extracelluar space
Independent and Co-morbid HIV Infection and Meth Use Disorders on Oxidative Stress Markers in the Cerebrospinal Fluid and Depressive Symptoms. Jun Panee, et al. J Neuroimmune Pharmacol. ;10(1):111-121. PMC4900457, F1

Glutathione metabolism pathway in the cytoplasm and in extracelluar space. Black arrows, glutathione catabolism; green arrows, antioxidant function of glutathione; red arrows, glutathione de novo synthesis. * Rate-limiting components. Abbreviation: Cys cysteine; DPEP dipeptidase; EAAC1 excitatory amino acid carrier 1; EAAT excitatory amino acid transporters; GCS glutamylcysteine synthetase; GGT glutamyl transferase; Glu glutamate; Gly glycine; GPx glutathione peroxidase; GS glutathione synthetase; GSH glutathione; GSSG oxidized glutathione; HNE 4-hydroxynonenal; HNE-GSH 4-hydroxynonenal-glutathione adduct; MRP multidrug resistance proteins
